Category: Porphyrin and chlorophyll metabolism
Organism: Homo sapiens
Source: KEGG-PC, pathway

Members (18):
- ALAD, BLVRB, COX10, COX15, CPOX, EARS2, FECH, FTMT, GUSB, HCCS, HMBS, MMAB, Mgu, PPOX, Q5DT02, Q5JAM2, Q6FH11, UROD